Caption: The mitochondrial sulfide oxidation pathway. Sulfide quinone oxidoreductase (SQR) constitutes the first enzyme in this pathway and oxidizes H2S, generating a protein-bound persulfide. Two routes for the transfer of the persulfide to sulfite ( path 1) or to an alternative acceptor (Ac in path 2) are shown. In path 1, the thiosulfate formed in the SQR-catalyzed reaction has to be converted to glutathione disulfide (GSSH) for further oxidation by ethylmalonic encephalopathy 1 (ETHE1). In path 2, if glutathione (GSH) is the acceptor, then the resulting GSSH product can directly serve as the substrate for ETHE1. However, if some other molecule serves as the proximal persulfide acceptor from SQR, then a sulfurtransferase (ST) such as rhodanese (Rhd) would likely be necessary to transfer the persulfide group to GSH for further oxidation. CSA and SO denote cysteine sulfinic acid and sulfite oxidase, respectively.
Paper: Sulfur as a Signaling Nutrient Through Hydrogen Sulfide. Omer Kabil, et al. Annu Rev Nutr. ;34:171-205. PMC4684266, Figure 3
Pathway figure: Mitochondrial sulfide oxidation pathway
